Ortholog: muscarinic acetylcholine receptor M4
KEGG ortholog K04132
Symbol: CHRM4

Pathways
- Neuroactive ligand-receptor interaction (map04080)
- Neuroactive ligand signaling (map04082)
- Cholinergic synapse (map04725)
- Regulation of actin cytoskeleton (map04810)

Functional classification
- KEGG Orthology (KO) > Brite Hierarchies > Protein families: signaling and cellular processes > G protein-coupled receptors
- G protein-coupled receptors > Rhodopsin family > Biogenic amine > Acetylcholine (muscarinic)

Genes in model organisms
- Homo sapiens (human): CHRM4
- Mus musculus (house mouse): Chrm4
- Rattus norvegicus (rat): Chrm4
- Danio rerio (zebrafish): chrm4b, chrm4a

Cross-references
- GO: 0016907

References
- Bonner TI et al. Identification of a family of muscarinic acetylcholine receptor genes. Science 237:527-32 (1987) PMID:3037705
